MNXR168309: reaction in the MetaNetX namespace

Reaction: UDP-N-acetyl-alpha-D-galactosamine + a ganglioside GD1a = UDP + a ganglioside GalNAc-GD1a + H(+)
Mass and charge balanced.
Compounds:
- UDP-N-acetyl-alpha-D-galactosamine (MNXM1100890; chebi:67138), C17H25N3O17P2, charge -2, SMILES CC(=O)N[C@H]1[C@@H](OP(=O)([O-])OP(=O)([O-])OC[C@H]2O[C@@H](N3C=CC(=O)NC3=O)[C@H](O)[C@@H]2O)O[C@H](CO)[C@H](O)[C@@H]1O
- a ganglioside GD1a (MNXM147033; chebi:82637), C52H82N4O39*2, charge -2, SMILES [*]C(=O)N[C@@H](CO[C@@H]1O[C@H](CO)[C@@H](O[C@@H]2O[C@H](CO)[C@H](O[C@@H]3O[C@H](CO)[C@H](O)[C@H](O[C@@H]4O[C@H](CO)[C@H](O)[C@H](O[C@]5(C(=O)[O-])C[C@H](O)[C@@H](NC(C)=O)[C@H]([C@H](O)[C@H](O)CO)O5)[C@H]4O)[C@H]3NC(C)=O)[C@H](O[C@]3(C(=O)[O-])C[C@H](O)[C@@H](NC(C)=O)[C@H]([C@H](O)[C@H](O)CO)O3)[C@H]2O)[C@H](O)[C@H]1O)[C@@H]([*])O
- UDP (MNXM1102128; chebi:58223), C9H11N2O12P2, charge -3, SMILES O=C1C=CN([C@@H]2O[C@H](COP(=O)([O-])OP(=O)([O-])[O-])[C@@H](O)[C@H]2O)C(=O)N1
- a ganglioside GalNAc-GD1a (MNXM147184; chebi:82945), C60H95N5O44*2, charge -2, SMILES [*]C(=O)N[C@@H](CO[C@@H]1O[C@H](CO)[C@@H](O[C@@H]2O[C@H](CO)[C@H](O[C@@H]3O[C@H](CO)[C@H](O)[C@H](O[C@@H]4O[C@H](CO)[C@H](O[C@@H]5O[C@H](CO)[C@H](O)[C@H](O)[C@H]5NC(C)=O)[C@H](O[C@]5(C(=O)[O-])C[C@H](O)[C@@H](NC(C)=O)[C@H]([C@H](O)[C@H](O)CO)O5)[C@H]4O)[C@H]3NC(C)=O)[C@H](O[C@]3(C(=O)[O-])C[C@H](O)[C@@H](NC(C)=O)[C@H]([C@H](O)[C@H](O)CO)O3)[C@H]2O)[C@H](O)[C@H]1O)[C@@H]([*])O
- H(+) (MNXM1; mnx:PROTON), H, charge 1, SMILES [H+]

The same reaction in each source database:
- Rhea 43276: a ganglioside GD1a + UDP-N-acetyl-alpha-D-galactosamine = a ganglioside GalNAc-GD1a + UDP + H(+)
